Target: TSHZ2
Organism: Homo sapiens
Identifier: Q9NRE2
Protein name: Teashirt homolog 2

Regulation collected from pathway and interaction resources:
- FOXP3 (Forkhead box protein P3) regulates transcription of TSHZ2 [HTRIdb; PMID 20554955]

Intercellular roles and location: intracellular